One subsystem of iSBO_1134, a genome-scale metabolic model of Shigella boydii Sb227: 217 reactions and 171 genes (part 2 of 2).

- 2 [4Fe-4S] iron-sulfur cluster + 2 H+ + 2 Nitric oxide -> 2 [3Fe-4S] damaged iron-sulfur cluster + 2 Iron (Fe3+) + H2O + Nitrous oxide in the cytosol. Iron-sulfur cluster damage (nitrous oxide, spontaneous), spontaneous (no gene).
- FADH2 + 2 Iron (Fe3+) -> FAD + 2 Fe2+ + 2 H+ in the cytosol. Fe(III) reduction, encoded by ubiB [SBO_3856].
- FADH2 + 2 Fe2+ + 2 IscS with bound sulfur + IscU scaffold protein -> FAD + 6 H+ + 2 IscS sulfur acceptor protein + IscU with bound [2Fe-2S] cluster in the cytosol. ISC [2Fe-2S] Synthesis, encoded by cyaY [SBO_3819] and yfhO [SBO_2554] and SBO_2553.
- 4 H+ + IscU with bound [2Fe-2S] cluster -> [2Fe-2S] iron-sulfur cluster + IscU scaffold protein in the cytosol. ISC [2Fe-2S] Transfer, encoded by yfhF [SBO_2552] and SBO_2553.
- ATP + FADH2 + 2 Fe2+ + H2O + SufBCD scaffold complex + 2 SufSE with bound sulfur -> ADP + FAD + 7 H+ + Phosphate + SufBCD with bound [2Fe-2S] cluster + 2 SufSE sulfur acceptor complex in the cytosol. SUF [2Fe-2S] Synthesis, encoded by cyaY [SBO_3819] and ynhE [SBO_1447] and ynhD [SBO_1448] and ynhC [SBO_1449] and ynhA [SBO_1451] and SBO_1450.
- ATP + FADH2 + 2 Fe2+ + H2O + SufBCD with bound [2Fe-2S] cluster + 2 SufSE with bound sulfur -> ADP + FAD + 7 H+ + Phosphate + SufBCD with two bound [2Fe-2S] clusters + 2 SufSE sulfur acceptor complex in the cytosol. SUF [2Fe-2S] Synthesis II, encoded by cyaY [SBO_3819] and ynhE [SBO_1447] and ynhD [SBO_1448] and ynhC [SBO_1449] and ynhA [SBO_1451] and SBO_1450.
- FADH2 + 2 H+ + SufBCD with two bound [2Fe-2S] clusters -> FAD + SufBCD with bound [4Fe-4S] cluster in the cytosol. SUF [4Fe-4S] Reduction, encoded by ynhE [SBO_1447] and ynhD [SBO_1448] and ynhC [SBO_1449].
- 4 H+ + SufBCD with bound [4Fe-4S] cluster -> [4Fe-4S] iron-sulfur cluster + SufBCD scaffold complex in the cytosol. SUF [4Fe-4S] Transfer, encoded by ydiC [SBO_1446] and ynhE [SBO_1447] and ynhD [SBO_1448] and ynhC [SBO_1449].
- [4Fe-4S] iron-sulfur cluster + 2 S-Adenosyl-L-methionine + H+ + NAD+ + Octanoate (protein bound) -> [2Fe-2S] iron-sulfur cluster + 2 5'-Deoxyadenosine + 2 Fe2+ + Lipoate (protein bound) + 2 L-Methionine + NADH in the cytosol. Lipoate synthase, encoded by lipA [SBO_0492].
- [2Fe-1S] desulfurated iron-sulfur cluster + ATP + H2O + SufBCD scaffold complex + SufSE with bound sulfur -> ADP + 5 H+ + Phosphate + SufBCD with bound [2Fe-2S] cluster + SufSE sulfur acceptor complex in the cytosol. SUF [2Fe-2S] regeneration, encoded by ynhE [SBO_1447] and ynhD [SBO_1448] and ynhC [SBO_1449] and ynhA [SBO_1451] and SBO_1450.
- 4 H+ + SufBCD with bound [2Fe-2S] cluster -> [2Fe-2S] iron-sulfur cluster + SufBCD scaffold complex in the cytosol. SUF [2Fe-2S] Transfer, encoded by ydiC [SBO_1446] and ynhE [SBO_1447] and ynhD [SBO_1448] and ynhC [SBO_1449].
- L-Cysteine + SufSE sulfur acceptor complex -> L-Alanine + SufSE with bound sulfur in the cytosol. SUF Cysteine desulfuration, encoded by ynhA [SBO_1451] and SBO_1450.
- ATP + H+ + Molybdopterin -> Adenylated molybdopterin + Diphosphate in the cytosol. Molybdopterin adenylyltransferase (EC 2.7.7.75), encoded by mog [SBO_0010].
- Adenylated molybdopterin + Tungsten binding cofactor -> AMP + Tungsten bispterin cofactor + Copper in the cytosol. Tungsten bispterin cofactor synthase, encoded by moeA [SBO_0717].
- Tungsten bispterin cofactor + GTP + H+ -> Tungsten bispterin cofactor mono-guanine dinucleotide + Diphosphate in the cytosol. Tungsten bispterin guanine dinucleotide synthase (single GDP), encoded by mobA [SBO_3869] or (mobA [SBO_3869] and mobB [SBO_3868]).
- Tungsten bispterin cofactor mono-guanine dinucleotide + GTP + H+ -> Tungsten bispterin cofactor guanine dinucleotide + Diphosphate in the cytosol. Tungsten bispterin guanine dinucleotide synthase, encoded by mobA [SBO_3869] or (mobA [SBO_3869] and mobB [SBO_3868]).
- Molybdenum cofactor + Adenylated molybdopterin -> AMP + Bis-molybdenum cofactor + Copper in the cytosol. Bis-molybdenum cofactor synthase, encoded by moeA [SBO_0717].
- Bis-molybdenum cofactor + GTP + H+ -> Bis-molybdopterin mono-guanine dinucleotide + Diphosphate in the cytosol. Bis-molybdopterin guanine dinucleotide synthase (single GDP), encoded by mobA [SBO_3869] or (mobA [SBO_3869] and mobB [SBO_3868]).
- Bis-molybdopterin mono-guanine dinucleotide + GTP + H+ -> Bis-molybdopterin guanine dinucleotide + Diphosphate in the cytosol. Bis-molybdopterin guanine dinucleotide synthase, encoded by mobA [SBO_3869] or (mobA [SBO_3869] and mobB [SBO_3868]).
- 2 H+ + Molybdate + Adenylated molybdopterin -> AMP + Copper + H2O + Molybdenum cofactor in the cytosol. Molybdenum cofactor synthase, encoded by moeA [SBO_0717].
- CTP + H+ + Molybdenum cofactor -> Molybdopterin cytosine dinucleotide + Diphosphate in the cytosol. Molybdopterin cytidine dinucleotide synthase, encoded by ygfJ [SBO_3107].
- GTP + H+ + Molybdenum cofactor -> Molybdopterin guanine dinucleotide + Diphosphate in the cytosol. Molybdopterin guanine dinucleotide synthase, encoded by mobA [SBO_3869] or (mobA [SBO_3869] and mobB [SBO_3868]).
- 2 H+ + Adenylated molybdopterin + Tungstate -> AMP + Copper + H2O + Tungsten binding cofactor in the cytosol. Tungsten pterin cofactor synthase, encoded by moeA [SBO_0717].
- 2,3-dihydroxybenzoylserine + H2O -> 2,3-Dihydroxybenzoate + L-Serine in the cytosol. 2,3-dihydroxybenzoylserine hydrolase, no gene assigned.
- 2,3-Dihydro-2,3-dihydroxybenzoate + NAD+ <-> 2,3-Dihydroxybenzoate + H+ + NADH in the cytosol. 2,3-dihydro-2,3-dihydroxybenzoate dehydrogenase (EC 1.3.1.28), encoded by entA [SBO_0457].
- 2,3-Dihydroxybenzoate + ATP + H+ -> (2,3-Dihydroxybenzoyl)adenylate + Diphosphate in the cytosol. 2,3-dihydroxybenzoate adenylate synthase (EC 2.7.7.58), encoded by entE [SBO_0455].
- 3 (2,3-Dihydroxybenzoyl)adenylate + 3 L-seryl-AMP -> 6 AMP + Enterochelin + 9 H+ in the cytosol. Enterochelin synthase, encoded by entD [SBO_0443].
- ATP + H+ + L-Serine <-> Diphosphate + L-seryl-AMP in the cytosol. (L-seryl)adenylate synthase, encoded by entF [SBO_0447].
- ATP + 1-deoxy-D-xylulose -> ADP + 1-deoxy-D-xylulose 5-phosphate + H+ in the cytosol. 1-Deoxy-D-xylulose kinase (EC 2.7.1), encoded by xylB [SBO_3572].
- D-Erythrose 4-phosphate + H2O + NAD+ <-> 4-Phospho-D-erythronate + 2 H+ + NADH in the cytosol. Erythrose 4-phosphate dehydrogenase (EC 1.2.1.72), encoded by epd [SBO_3066] or gapA [SBO_1316].
- 4-Phospho-D-erythronate + NAD+ <-> H+ + NADH + 2-Oxo-3-hydroxy-4-phosphobutanoate in the cytosol. Erythronate 4-phosphate (4per) dehydrogenase (EC 1.1.1.290), encoded by pdxB [SBO_2357].
- FAD + H+ + NADH -> FADH2 + NAD+ in the cytosol. FAD reductase (EC 1.5.1.37, 1.5.1.36, 1.5.1.45), encoded by ubiB [SBO_3856].
- FAD + H+ + NADPH -> FADH2 + NADP+ in the cytosol. FAD reductase (EC 1.5.1.45, 1.5.1.30), encoded by cysI [SBO_2646] and cysJ [SBO_2647].
- D-Ribulose 5-phosphate -> 3,4-dihydroxy-2-butanone 4-phosphate + Formate + H+ in the cytosol. 3,4-Dihydroxy-2-butanone-4-phosphate synthase (EC 4.1.99.12), encoded by ribB [SBO_2899].
- 4-(1-D-Ribitylamino)-5-aminouracil + 3,4-dihydroxy-2-butanone 4-phosphate -> 6,7-Dimethyl-8-(1-D-ribityl)lumazine + 2 H2O + Phosphate in the cytosol. Riboflavin synthase (EC 2.5.1.9, 2.5.1.78), encoded by ribE [SBO_1469].
- 2 6,7-Dimethyl-8-(1-D-ribityl)lumazine -> 4-(1-D-Ribitylamino)-5-aminouracil + Riboflavin in the cytosol. Riboflavin synthase (EC 2.5.1.9), encoded by ribH [SBO_0309].
- H+ + NADPH + Riboflavin -> NADP+ + Reduced riboflavin in the cytosol. Flavin reductase (EC 1.5.1.41, 1.5.1.30), encoded by ubiB [SBO_3856] or (cysI [SBO_2646] and cysJ [SBO_2647]).
- H+ + NADH + Riboflavin -> NAD+ + Reduced riboflavin in the cytosol. Flavin reductase (NAD) (EC 1.5.1.41, 1.5.1.36), encoded by ubiB [SBO_3856].
- ATP + Riboflavin -> ADP + FMN + H+ in the cytosol. Riboflavin kinase (EC 2.7.1.26), encoded by ribF [SBO_0024].
- FMN + H+ + NADPH -> Reduced FMN + NADP+ in the cytosol. FMN reductase (EC 1.5.1.38, 1.5.1.39, 1.5.1.-), encoded by ubiB [SBO_3856] or ycbP [SBO_2228] or (cysI [SBO_2646] and cysJ [SBO_2647]).
- ATP + FMN + H+ -> FAD + Diphosphate in the cytosol. FMN adenylyltransferase (EC 2.7.7.2), encoded by ribF [SBO_0024].
- FMN + H+ + NADH -> Reduced FMN + NAD+ in the cytosol. FMN reductase (EC 1.5.1.41, 1.5.1.42, 1.5.1.36, 1.5.1.39, 1.5.1.-), encoded by ycbP [SBO_2228] or ubiB [SBO_3856].
- ATP + GDP -> AMP + H+ + Guanosine 3',5'-bis(diphosphate) in the cytosol. GDP diphosphokinase (EC 2.7.6.5), encoded by relA [SBO_2665] or spoT [SBO_3727].
- H2O + Guanosine 3',5'-bis(diphosphate) -> GDP + Diphosphate in the cytosol. Guanosine-3',5'-bis(diphosphate) 3'-diphosphatase (EC 3.1.7.2), encoded by spoT [SBO_3727].
- Chorismate <-> Isochorismate in the cytosol. Isochorismate synthase (EC 5.4.4.2), encoded by menF [SBO_2302].
- H2O + Isochorismate -> 2,3-Dihydro-2,3-dihydroxybenzoate + Pyruvate in the cytosol. Isochorismatase (EC 3.3.2.1), encoded by entB [SBO_0456].
- Chorismate -> Isochorismate in the cytosol. Isochorismate synthase (EC 5.4.4.2), encoded by entC [SBO_0454].
- Reduced glutathione + H2O -> Cys Gly + L-Glutamate in the periplasm. Glutathione hydralase (periplasmic) (EC 3.4.19.13), encoded by ggt [SBO_3443].
- GTP + H2O -> 2-Amino-4-hydroxy-6-(erythro-1,2,3-trihydroxypropyl)dihydropteridine triphosphate + Formate + H+ in the cytosol. GTP cyclohydrolase I (EC 3.5.4.16), encoded by folE [SBO_2174].
- 2-Amino-4-hydroxy-6-(erythro-1,2,3-trihydroxypropyl)dihydropteridine triphosphate + H2O -> Acetaldehyde + 6-carboxy-5,6,7,8-tetrahydropterin + H+ + Inorganic triphosphate in the cytosol. 6-carboxy-5,6,7,8-tetrahydropterin synthase (EC 4.1.2.50), encoded by ygcM [SBO_2649].
- 6-carboxy-5,6,7,8-tetrahydropterin + H+ -> 7-deaza-7-carboxyguanine + Ammonium in the cytosol. 7-deaza-7-carboxyguanine synthase (EC 4.3.99.3), no gene assigned.
- ATP + 7-deaza-7-carboxyguanine + Ammonium -> ADP + H2O + H+ + Phosphate + 7-cyano-7-carbaguanine in the cytosol. 7-cyano-7-carbaguanine synthase (EC 6.3.4.20), encoded by ybaX [SBO_0338].
- 3 H+ + 2 NADPH + 7-cyano-7-carbaguanine -> 2 NADP+ + 7-aminomethyl-7-deazaguanine in the cytosol. 7-cyano-7-deazaguanine reductase (EC 1.7.1.13), encoded by yqcD [SBO_2675].
- 2-Amino-4-hydroxy-6-(erythro-1,2,3-trihydroxypropyl)dihydropteridine triphosphate <-> Dihydromonapterin-triphosphate in the cytosol. Dihydroneopterin triphosphate 2'-epimerase (EC 5.1.99.), encoded by folX [SBO_2338].
- 2-Amino-4-hydroxy-6-(erythro-1,2,3-trihydroxypropyl)dihydropteridine triphosphate + H2O -> Dihydroneopterin monophosphate + H+ + Diphosphate in the cytosol. Dihydroneopterin triphosphate pyrophosphatase (EC 3.6.1.67), encoded by mutT [SBO_0087] or ntpA [SBO_1188].
- Dihydroneopterin monophosphate + H2O -> Dihydroneopterin + Phosphate in the cytosol. Dihydroneopterin monophosphate dephosphorylase (EC 3.6.1.-), no gene assigned.
- Dihydroneopterin <-> 6-hydroxymethyl dihydropterin + Glycolaldehyde in the cytosol. Dihydroneopterin aldolase reversible (EC 4.1.2.25), encoded by ygiG [SBO_2914].
- 6-hydroxymethyl dihydropterin + ATP -> 6-hydroxymethyl-dihydropterin pyrophosphate + AMP + H+ in the cytosol. 6-hydroxymethyl-dihydropterin pyrophosphokinase (EC 2.7.6.3), encoded by folK [SBO_0131].
- Dihydroneopterin <-> Dihydromonapterin in the cytosol. Dihydroneopterin epimerase, encoded by ygiG [SBO_2914].
- Dihydromonapterin + H+ + NADPH -> NADP+ + Tetrahydromonapterin in the cytosol. Dihydromonapterin reductase, encoded by ydgB [SBO_1530].
- GTP + 3 H2O -> 2,5-Diamino-6-(ribosylamino)-4-(3H)-pyrimidinone 5'-phosphate + Formate + 2 H+ + Diphosphate in the cytosol. GTP cyclohydrolase II (25drapp) (EC 3.5.4.25), encoded by ribA [SBO_1787].
- 2,5-Diamino-6-(ribosylamino)-4-(3H)-pyrimidinone 5'-phosphate + H2O + H+ -> 5-Amino-6-(5'-phosphoribosylamino)uracil + Ammonium in the cytosol. Diaminohydroxyphosphoribosylaminopryrimidine deaminase (25drapp) (EC 3.5.4.26), encoded by ribD [SBO_0308].
- 5-Amino-6-(5'-phosphoribosylamino)uracil + H+ + NADPH -> 5-Amino-6-(5'-phosphoribitylamino)uracil + NADP+ in the cytosol. 5-amino-6-(5-phosphoribosylamino)uracil reductase (EC 1.1.1.193), encoded by ribD [SBO_0308].
- 5-Amino-6-(5'-phosphoribitylamino)uracil + H2O -> 4-(1-D-Ribitylamino)-5-aminouracil + Phosphate in the cytosol. Pyrimidine phosphatase (EC 3.1.3.104, 3.1.3.-), no gene assigned.
- ATP + GTP -> AMP + Guanosine 3'-diphosphate 5'-triphosphate + H+ in the cytosol. GTP diphosphokinase (EC 2.7.6.5), encoded by relA [SBO_2665].
- Guanosine 3'-diphosphate 5'-triphosphate + H2O -> GTP + Diphosphate in the cytosol. Guanosine 3'-diphosphate 5'-triphosphate 3'-diphosphatase (EC 3.1.7.2), encoded by spoT [SBO_3727].
- Guanosine 3'-diphosphate 5'-triphosphate + H2O -> H+ + Phosphate + Guanosine 3',5'-bis(diphosphate) in the cytosol. Guanosine-5'-triphosphate,3'-diphosphate diphosphatase (EC 3.6.1.40, 3.6.1.11), encoded by gppA [SBO_3789].
- ATP + Lipoate -> Lipoyl-AMP + Diphosphate in the cytosol. Lipoate-ATP adenylate transferase (EC 6.3.1.20, 2.7.7.63), encoded by lplA [SBO_4449].
- Lipoyl-AMP -> AMP + Lipoate (protein bound) in the cytosol. Lipoyl-adenylate protein ligase, encoded by lplA [SBO_4449].
- H+ + Octanoyl-ACP (n-C8:0ACP) -> Acyl carrier protein + Octanoate (protein bound) in the cytosol. Lipoyl(octanoyl) transferase, encoded by lipB [SBO_0494].
- 4-Methyl-5-(2-hydroxyethyl)-thiazole + ATP -> 4-Methyl-5-(2-phosphoethyl)-thiazole + ADP + H+ in the cytosol. Hydroxyethylthiazole kinase (EC 2.7.1.50), encoded by thiM [SBO_0925].
- S-Adenosyl-L-methionine + Malonyl CoA -> S-Adenosyl-L-homocysteine + Malonyl-CoA methyl ester in the cytosol. Malonyl-CoA methyltransferase, encoded by bioC [SBO_0664].
- H+ + Malonyl-[acyl-carrier protein] + Malonyl-CoA methyl ester -> CO2 + CoA + 3-Oxo-glutaryl-[acyl-carrier protein] methyl ester in the cytosol. 3-Oxo-glutaryl-[ACP] methyl ester synthase, encoded by fabH [SBO_1972].
- H+ + NADPH + 3-Oxo-glutaryl-[acyl-carrier protein] methyl ester -> 3-Hydroxyglutaryl-[acyl-carrier protein] methyl ester + NADP+ in the cytosol. 3-Oxo-glutaryl-[ACP] methyl ester reductase, encoded by fabG [SBO_1970].
- 3-Hydroxyglutaryl-[acyl-carrier protein] methyl ester -> Enoylglutaryl-[acyl-carrier protein] methyl ester + H2O in the cytosol. 3-Oxo-glutaryl-[ACP] methyl ester dehydratase (EC 4.2.1.59), encoded by fabZ [SBO_0168].
- Enoylglutaryl-[acyl-carrier protein] methyl ester + H+ + NADPH -> Glutaryl-[acyl-carrier protein] methyl ester + NADP+ in the cytosol. Enoylglutaryl-[ACP] methyl ester reductase (EC 1.3.1.10), encoded by fabI [SBO_1774].
- Glutaryl-[acyl-carrier protein] methyl ester + H+ + Malonyl-[acyl-carrier protein] -> Acyl carrier protein + CO2 + 3-Oxo-pimeloyl-[acyl-carrier protein] methyl ester in the cytosol. 3-Oxo-pimeloyl-[ACP] methyl ester synthase, encoded by fabB [SBO_2360].
- H+ + NADPH + 3-Oxo-pimeloyl-[acyl-carrier protein] methyl ester -> 3-Hydroxypimeloyl-[acyl-carrier protein] methyl ester + NADP+ in the cytosol. 3-Oxo-pimeloyl-[ACP] methyl ester reductase, encoded by fabG [SBO_1970].
- 3-Hydroxypimeloyl-[acyl-carrier protein] methyl ester -> Enoylpimeloyl-[acyl-carrier protein] methyl ester + H2O in the cytosol. 3-Oxo-pimeloyl-[ACP] methyl ester dehydratase (EC 4.2.1.59), encoded by fabZ [SBO_0168].
- Enoylpimeloyl-[acyl-carrier protein] methyl ester + H+ + NADPH -> NADP+ + Pimeloyl-[acyl-carrier protein] methyl ester in the cytosol. Enoylpimeloyl-[ACP] methyl ester reductase (EC 1.3.1.10), encoded by fabI [SBO_1774].
- H2O + Pimeloyl-[acyl-carrier protein] methyl ester -> Methanol + Pimeloyl-[acyl-carrier protein] in the cytosol. Pimeloyl-[ACP] methyl ester esterase (EC 3.1.1.85), encoded by bioH [SBO_3402].
- 4-Amino-5-hydroxymethyl-2-methylpyrimidine + ATP -> 4-Amino-2-methyl-5-phosphomethylpyrimidine + ADP + H+ in the cytosol. Hydroxymethylpyrimidine kinase (ATP) (EC 2.7.1.49), encoded by thiD [SBO_0924].
- 3-Methyl-2-oxobutanoate + H2O + 5,10-Methylenetetrahydrofolate -> 2-Dehydropantoate + 5,6,7,8-Tetrahydrofolate in the cytosol. 3-methyl-2-oxobutanoate hydroxymethyltransferase (EC 2.1.2.11), encoded by panB [SBO_0123].
- 2-Dehydropantoate + H+ + NADPH -> NADP+ + (R)-Pantoate in the cytosol. 2-dehydropantoate 2-reductase (EC 1.1.1.169), encoded by apbA [SBO_0319] or ilvC [SBO_3785].
- ATP + NAD+ -> ADP + H+ + NADP+ in the cytosol. NAD kinase (EC 2.7.1.23), encoded by yfjB [SBO_2750].
- H2O + NAD+ -> ADPribose + H+ + Nicotinamide in the cytosol. NAD nucleosidase (EC 3.5.1.-, 3.2.2.5, 3.2.2.6), no gene assigned.
- H2O + Nicotinamide -> Nicotinate + Ammonium in the cytosol. Nicotinamidase (EC 3.5.1.19), encoded by ydjB [SBO_1319].
- ATP + H2O + Nicotinate + 5-Phospho-alpha-D-ribose 1-diphosphate -> ADP + Nicotinate D-ribonucleotide + Phosphate + Diphosphate in the cytosol. Nicotinic acid mononucleotide pyrophosphorylase (EC 6.3.4.21), encoded by pncB [SBO_2222].
- 5,6-Dimethylbenzimidazole + Nicotinate D-ribonucleotide -> N1-(5-Phospho-alpha-D-ribosyl)-5,6-dimethylbenzimidazole + H+ + Nicotinate in the cytosol. Nicotinate-nucleotide dimethylbenzimidazole phosphoribosyltransferase (EC 2.4.2.21), encoded by cobT [SBO_1212].
- N1-(5-Phospho-alpha-D-ribosyl)-5,6-dimethylbenzimidazole + H2O -> Phosphate + N1-(alpha-D-ribosyl)-5,6-dimethylbenzimidazole in the cytosol. Alpha-ribazole 5-phosphate phosphatase (EC 3.1.3.73), encoded by cobC.
- Adenosine-GDP-cobinamide + N1-(alpha-D-ribosyl)-5,6-dimethylbenzimidazole -> Adenosylcobalamin + GMP + H+ in the cytosol. Adenosylcobalamin 5'-phosphate synthase (EC 2.7.8.26), encoded by cobS [SBO_1211].
- N1-(5-Phospho-alpha-D-ribosyl)-5,6-dimethylbenzimidazole + Adenosine-GDP-cobinamide -> Adenosylcobalamin-phosphate + GMP + H+ in the cytosol. Adenosylcobalamin phosphate synthase, encoded by cobS [SBO_1211].
- Adenosylcobalamin-phosphate [cytosol] + H2O [periplasm] -> Adenosylcobalamin [cytosol] + Phosphate [periplasm]. Adenosylcobalamin phosphate phosphatase, encoded by cobC.
- H2O + NADP+ -> NAD+ + Phosphate in the cytosol. NADP phosphatase (EC 3.1.3.2, 3.1.3.-, 3.1.3.1), no gene assigned.
- H2O + NAD+ -> AMP + 2 H+ + NMN in the cytosol. NAD diphosphatase (EC 3.6.1.22, 3.6.1.9), encoded by yjaD [SBO_4017] or lig [SBO_2435].
- ATP + H+ + NMN -> NAD+ + Diphosphate in the cytosol. Nicotinamide-nucleotide adenylyltransferase (EC 2.7.7.18, 2.7.7.1), encoded by nadR [SBO_4453] or ybeN [SBO_0503].
- H2O + NMN -> Ammonium + Nicotinate D-ribonucleotide in the cytosol. Nicotinamide-nucleotide amidase (EC 3.5.1.42), no gene assigned.
- H2O + NMN -> H+ + Nicotinamide + Alpha-D-Ribose 5-phosphate in the cytosol. NMN nucleosidase (EC 3.2.2.14), no gene assigned.
- ATP + Deamino-NAD+ + Ammonium -> AMP + H+ + NAD+ + Diphosphate in the cytosol. NAD synthase (nh3) (EC 6.3.5.1, 6.3.1.5), encoded by nadE [SBO_1350].
- ATP + H+ + Octanoate (n-C8:0) -> AMP + Octanoate (protein bound) + Diphosphate in the cytosol. Octanoate non-lipoylated apo domain ligase, encoded by lplA [SBO_4449].
- Dihydroxyacetone phosphate + Iminoaspartate -> 2 H2O + Phosphate + Quinolinate in the cytosol. Quinolinate synthase (EC 2.5.1.72), encoded by nadA [SBO_0605].
- 2 H+ + 5-Phospho-alpha-D-ribose 1-diphosphate + Quinolinate -> CO2 + Nicotinate D-ribonucleotide + Diphosphate in the cytosol. Nicotinate-nucleotide diphosphorylase (carboxylating) (EC 2.4.2.19), encoded by nadC [SBO_0098].
- S-Formylglutathione + H2O -> Formate + Reduced glutathione + H+ in the cytosol. S-Formylglutathione hydralase (EC 3.1.2.12), encoded by yeiG [SBO_2173].
- ATP + Thiamin -> ADP + H+ + Thiamin monophosphate in the cytosol. Thiamine kinase (EC 2.7.1.89), encoded by ycfN [SBO_1955].
- S-Adenosyl-L-methionine + NADPH + L-Tyrosine -> P-Cresol + 5'-Deoxyadenosine + Dehydroglycine + H+ + L-Methionine + NADP+ in the cytosol. Tyrosine lyase (EC 4.1.99.19), encoded by thiG [SBO_4011].
- H2O + NMN -> Phosphate + N Ribosylnicotinamide in the extracellular space. Nmn hydrolysis (EC 3.1.3.5, 3.1.3.-), encoded by ygcM [SBO_2649].
- ATP + N Ribosylnicotinamide -> ADP + H+ + NMN in the cytosol. Ribosylnicotinamide kinase (EC 2.7.1.22), encoded by nadR [SBO_4453].

Subsystem: Cofactor and Prosthetic Group Biosynthesis